Pathway figure: Central role of AR signaling in prostate cancer and targets in CRPC
Paper: Using biochemistry and biophysics to extinguish androgen receptor signaling in prostate cancer. Irfan Asangani, et al. J Biol Chem. 2021;296:100240. PMC7949100, Figure 1
Automatic matches of the figure's words to Homo sapiens gene names (unchecked): CYP17A1, AR, AKR1C3, CDK7, MED1

Caption: Central role of AR signaling in prostate cancer and targets in CRPC. Activation of the AR signaling pathway begins in CRPC with intratumoral testosterone (T) and dihydrotestosterone (DHT) synthesis catalyzed by AKR1C3. DHT then binds to AR sequestered by Hsp90 in the cytosol leading to translocation of the dimerized AR to the nucleus and its binding to androgen response elements (AREs) in the promoters of responsive genes. The sites of action of two ARSI therapies, abiraterone and enzalutamide, are shown. Alternative forms of the AR that are transcriptionally active in the absence of ligand are shown (AR-SV) and phosphorylated forms of AR. The recruitment of coregulators to the transcriptional complex is shown. Proteins in red boxes identify targets for the eradication of AR signaling. 4-AD, 4-androstene-3,17-dione; 5α-AD, 5α-androstane-3,17-dione; DHEA, dehydroepiandrosterone; L, ligand; P, phosphate; SRD5A, steroid 5α-reductase.
